MNXR172010: reaction in the MetaNetX namespace

Reaction: hexadecanoyl-[ACP] (MNXM1091262) + AMP (MNXM728294) = holo-[ACP] (MNXM1091285) + hexadecanoyl-AMP (MNXM147120)
Not balanced or not checked.
Compounds:
- hexadecanoyl-[ACP] (MNXM1091262; rheaG:9652)
- AMP (MNXM728294; chebi:456215), C10H12N5O7P, charge -2, SMILES NC1=NC=NC2=C1N=CN2[C@@H]1O[C@H](COP(=O)([O-])[O-])[C@@H](O)[C@H]1O
- holo-[ACP] (MNXM1091285; rheaG:9685)
- hexadecanoyl-AMP (MNXM147120; chebi:83627), C26H43N5O8P, charge -1, SMILES CCCCCCCCCCCCCCCC(=O)OP(=O)([O-])OC[C@H]1O[C@@H](N2C=NC3=C2N=CN=C3N)[C@H](O)[C@@H]1O

The same reaction in each source database:
- Rhea 63624: hexadecanoyl-AMP + holo-[ACP] = hexadecanoyl-[ACP] + AMP + H(+)
